costunolide biosynthesis (MetaCyc pathway)

10 reactions in ModelSEED biochemistry, ordered through shared intermediates.

1. Farnesyldiphosphate => PPi + (+)-Germacrene A
  2-trans,6-trans-farnesyl-diphosphate diphosphate-lyase (germacrene-A-forming), rxn07464; EC 4.2.3.23
2. NADPH + O2 + H+ + (+)-Germacrene A => H2O + NADP + Germacra-1(10),4,11(13)-trien-12-ol
  (+)-germacrene-A,NADPH:oxygen oxidoreductase (12-hydroxylating), rxn16391; EC 1.14.13.123
3. NADP + Germacra-1(10),4,11(13)-trien-12-ol <=> NADPH + H+ + Germacra-1(10),4,11(13)-trien-12-al
  R09546, rxn16388; EC 1.1.1.314; dG'0 6.9 +/- 0.3 kcal/mol (eQuilibrator)
4. H2O + NADP + Germacra-1(10),4,11(13)-trien-12-al => NADPH + 2 H+ + Germacrene A acid
  R09547, rxn16389; EC 1.1.1.314; dG'0 -8.6 +/- 0.4 kcal/mol (eQuilibrator)
5. O2 + Germacrene A acid + Reduced flavin <=> H2O + H+ + Flavin + 6alpha-germacrene A acid
  unnamed reaction, rxn41657
6. H+ + 6alpha-germacrene A acid => H2O + Costunolide
  unnamed reaction, rxn45592
7. O2 + (+)-Germacrene A + Reduced flavin <=> H2O + H+ + Flavin + Germacra-1(10),4,11(13)-trien-12-ol
  unnamed reaction, rxn41665
8. O2 + Germacra-1(10),4,11(13)-trien-12-ol + Reduced flavin <=> 2 H2O + H+ + Flavin + Germacra-1(10),4,11(13)-trien-12-al
  germacra-1(10),4,11(13)-trien-12-ol:NADP+ oxidoreductase, rxn46228
9. O2 + Germacra-1(10),4,11(13)-trien-12-al + Reduced flavin <=> H2O + 2 H+ + Flavin + Germacrene A acid
  germacrene A alcohol dehydrogenase, rxn43420
10. O2 + Germacrene A acid + Reduced flavin <=> H2O + H+ + Flavin + 8beta-hydroxy germacrene A acid
  germacrene A acid 8-hydroxylase, rxn44568

Classes: Sesquiterpene Lactone Biosynthesis; Sesquiterpenoid Biosynthesis; Terpenoid Biosynthesis; Secondary Metabolite Biosynthesis